ERG11, sterol 14-demethylase (Saccharomyces cerevisiae S288c)
============================================================

Lipid-related gene in the LIPID MAPS Proteome Database (LMP007415). Gene ID 856398. UniProt P10614.

Synonyms: CYP51
Alternate names: sterol 14-demethylase
EC Number: 1.14.13.70
Catalytic Activity: A 14-alpha-methylsteroid + 3 O(2) + 3 NADPH = a Delta(14)-steroid + formate + 3 NADP(+) + 4 H(2)O.
Cofactor: Name=heme; Xref=ChEBI:CHEBI:30413; Evidence={ECO:0000250};
Function: Catalyzes C14-demethylation of lanosterol which is critical for ergosterol biosynthesis. It transforms lanosterol into 4,4'-dimethyl cholesta-8,14,24-triene-3-beta-ol.
Pathway: Steroid biosynthesis; zymosterol biosynthesis; zymosterol from lanosterol: step 1/6.
Similarity: Belongs to the cytochrome P450 family. {ECO:0000305}.
Subcellular Location: Membrane; Single-pass membrane protein.
Subunit: Interacts with ERG28. {ECO:0000269 PubMed:15995173}.
KEGG pathways: Steroid biosynthesis
Reactome pathways: Cholesterol biosynthesis
GO function: heme binding (IEA); iron ion binding (IEA); sterol 14-demethylase activity (IDA)
GO process: demethylation (IDA); ergosterol biosynthetic process (IMP)
GO component: endoplasmic reticulum (IDA); integral component of membrane (IEA)
Domains: Cytochrome P450; Cytochrome P450, E-class, group IV; Cytochrome P450, conserved site